A KEGG ortholog group

Diseases:
  Charcot-Marie-Tooth disease (H00264)
  Developmental delay with neuropsychiatric disorders (H02685)

Functional classification:
  KEGG Orthology (KO) > Brite Hierarchies > Protein families: genetic information processing > Chromosome and associated proteins
  Chromosome and associated proteins > Eukaryotic type > Chromatin remodeling factors > Other chromatin remodeling factors

This ortholog is MORC family CW-type zinc finger protein.
KEGG ortholog K24135
Symbol: MORC

Genes in model organisms:
  Homo sapiens (human): MORC2, MORC3, MORC1, MORC4
  Mus musculus (house mouse): Morc1, Morc2b, Morc3, Morc2a, Morc4
  Caenorhabditis elegans (nematode): morc-1
  Arabidopsis thaliana (thale cress): DMS11, AT4G24970, CRH1, CRT1, AT5G13130, AT5G50780
  Rattus norvegicus (rat): Morc2, Morc2b, Morc3, Morc4, Morc1
  Danio rerio (zebrafish): morc2, morc3a, zgc:152774
  Oryza sativa japonica (Japanese rice): 4329338, 4335453, 4341033, 4348210, 9268965, 9270056

References:
  Inoue N et al. New gene family defined by MORC, a nuclear protein required for mouse spermatogenesis. Hum Mol Genet 8:1201-7 (1999) doi:10.1093/hmg/8.7.1201
  Zanni G et al. De novo p.T362R mutation in MORC2 causes early onset cerebellar ataxia, axonal polyneuropathy and nocturnal hypoventilation. Brain 140:e34 (2017) doi:10.1093/brain/awx083
  Andrews FH et al. Multivalent Chromatin Engagement and Inter-domain Crosstalk Regulate MORC3 ATPase. Cell Rep 16:3195-3207 (2016) doi:10.1016/j.celrep.2016.08.050
  Liggins AP et al. MORC4, a novel member of the MORC family, is highly expressed in a subset of diffuse large B-cell lymphomas. Br J Haematol 138:479-86 (2007) doi:10.1111/j.1365-2141.2007.06680.x
  Tchasovnikarova IA et al. Hyperactivation of HUSH complex function by Charcot-Marie-Tooth disease mutation in MORC2. Nat Genet 49:1035-1044 (2017) doi:10.1038/ng.3878
  Moissiard G et al. MORC family ATPases required for heterochromatin condensation and gene silencing. Science 336:1448-51 (2012) doi:10.1126/science.1221472
